Pentose and glucuronate interconversion in Haemophilus influenzae (strain ATCC 51907 / DSM 11121 / KW20 / Rd)

Class: Carbohydrate metabolism

Member: Mannonate dehydratase, gene uxuA (HI_0055), UniProt P44488, EC 4.2.1.8
  D-mannonate = 2-dehydro-3-deoxy-D-gluconate + H2O [RHEA:20097]
  Cofactors: Fe(2+), Mn(2+)
